Schematic diagram representing cardioprotective molecular mechanisms of GLP-1 analogs in cardiomyocytes
Multifaceted Roles of GLP-1 and Its Analogs: A Review on Molecular Mechanisms with a Cardiotherapeutic Perspective. Sudhir Pandey, et al. Pharmaceuticals (Basel). 2023 Jun;16(6). PMC10304636, F4

Schematic diagram representing cardioprotective molecular mechanisms of GLP-1 analogs in cardiomyocytes. The GLP-1R-dependent and -independent signaling pathways have been described as contributing to healthy myocardium and heart functions under pathophysiological conditions. The binding of GLP-1 to its receptor activates adenylate cyclase, and cAMP levels are elevated, which is followed by the activation of downstream cAMP sensitive molecular effectors in a GLP-1R-dependent way. While GLP-1R-independent GLP-1(9-36) activates PI3K, Akt, and the downstream signaling pathway, the full mechanisms of this process are not yet known. GLP-1, glucagon-like peptide-1; cAMP, cyclic adenosine monophosphate; Akt, protein kinase B; Epac, exchange protein activated by cAMP; CREB, cAMP-response element binding protein; CaMKKβ, calcium ions/calmodulins dependent protein kinase kinases β; PINK1, PTEN-induced kinase 1; Mfn, Mitofusin; Drp, dynamin-related protein; NF-κB, nuclear factor-κB; eNOS, endothelial nitric oxide synthase; AMPK, AMP-activated protein kinase; mTOR, mammalian target of rapamycin; ERK, extracellular-signal-regulated kinase; PI3K, phosphatidylinositide 3-kinase

Text mining of the figure suggests these Homo sapiens genes: GLP1R, MFN1, MFN2, DRP2, GPX1, BAX, BAD, MTOR
